Automatic matches of the figure's words to Homo sapiens gene names (unchecked): EIF4E, MTOR, FADD

Paper: PMC9218363
Pathway figure: Sensitization of FOLFOX-resistant colorectal cancer cells via the modulation of a novel pathway involving protein phosphatase 2A
